MNXR198415: Propane-1, 2-Diol:NAD+ 1-Oxidoreductase

Reaction: (R)-Propane-1,2-diol + NADP(+) = (S)-lactaldehyde + NADPH
Not balanced or not checked.
Compounds:
- (R)-Propane-1,2-diol (MNXM1364597; biggM:12ppd__R)
- NADP(+) (MNXM5; chebi:58349), C21H25N7O17P3, charge -3, SMILES NC(=O)C1=CC=C[N+]([C@@H]2O[C@H](COP(=O)([O-])OP(=O)([O-])OC[C@H]3O[C@@H](N4C=NC5=C4N=CN=C5N)[C@H](OP(=O)([O-])[O-])[C@@H]3O)[C@@H](O)[C@H]2O)=C1
- (S)-lactaldehyde (MNXM732880; chebi:18041), C3H6O2, charge 0, SMILES C[C@H](O)C=O
- NADPH (MNXM738702; chebi:57783), C21H26N7O17P3, charge -4, SMILES NC(=O)C1=CN([C@@H]2O[C@H](COP(=O)([O-])OP(=O)([O-])OC[C@H]3O[C@@H](N4C=NC5=C4N=CN=C5N)[C@H](OP(=O)([O-])[O-])[C@@H]3O)[C@@H](O)[C@H]2O)C=CC1

The same reaction in each source database:
- BiGG HMR_3855 (Propane-1, 2-Diol:NAD+ 1-Oxidoreductase): (R)-Propane-1,2-diol + Nicotinamide adenine dinucleotide phosphate = H+ + L-Lactaldehyde + Nicotinamide adenine dinucleotide phosphate - reduced
